AFF1-AS1 (Homo sapiens): relations recorded in Comparative Toxicogenomics Database

AFF1-AS1 is affected by N,N-diethyl-m-toluamide [PMID 28991164]; fipronil [PMID 28991164]; sunitinib [PMID 31533062].